OptFlux repository model iCY1106: Metabolism of terpenoids and polyketides:Zeatin biosynthesis
Organism: an organism that the file does not name
1 reaction and 3 genes.

- H+ + NADPH + oxygen + zeaxanthin => water + nicotinamide adenine dinucleotide phosphate + Antheraxanthin in the cytoplasm. zeaxanthin epoxidase (EC 1.14.13.90), encoded by (MA-173-64) or (MA-189-405) or (MA-297-6).

Genes: MA-173-64, MA-189-405, MA-297-6